Relations of Homo sapiens IPO13 in Comparative Toxicogenomics Database, through Pathway Commons
Pathway Commons computed the links between genes from records about chemicals. Many just mean that two genes share a chemical or a treatment in the cited papers.

IPO13 has its expression controlled by INS [PMID 28628672].
IPO13 is affected by 2,2',4,4'-Tetrabromodiphenyl ether [PMID 31675489]; 2,4,6-tribromophenol [PMID 31675489]; 2,4-dibromophenyl 2,4,6-tribromophenyl ether [PMID 31675489]; 3,3',5,5'-tetrabromobisphenol A [PMID 31675489]; 3-isobutyl-1-methyl-7H-xanthine [PMID 28628672]; CGP 52608 [PMID 28238834]; Lactic Acid [PMID 30851411]; Resveratrol [PMID 19371625]; aflatoxin B1 [PMID 22100608, 27153756]; all-trans-retinoic acid [PMID 33167477]; aristolochic acid A [PMID 33212167]; bisphenol A [PMID 19371625, 21932408, 31675489, 33221593, 33376534, 35479511]; bisphenol F [PMID 28628672]; calcitriol [PMID 16847355]; cisplatin [PMID 27392435]; decabromodiphenyl ether [PMID 31675489]; dexamethasone [PMID 28628672]; genistein [PMID 19371625]; indometacin [PMID 28628672]; paracetamol [PMID 22230336]; sunitinib [PMID 31533062]; zearalenone [PMID 19371625].
IPO13 is in a complex with RORA.